PpGpp biosynthesis in Spiroplasma citri

Class: Purine metabolism

Sub-pathway: ppGpp from GDP
Step 1 of 1: Guanosine-3',5'-bis(diphosphate) 3'-pyrophosphohydrolase, gene spoT, UniProt O34098, EC 3.1.7.2
  guanosine 3',5'-bis(diphosphate) + H2O = GDP + diphosphate + H(+) [RHEA:14253]
  Cofactors: Mn(2+)
  Function: In eubacteria ppGpp (guanosine 3'-diphosphate 5'-diphosphate) is a mediator of the stringent response that coordinates a variety of cellular activities in response to changes in nutritional abundance. This enzyme catalyzes the degradation of ppGpp into GDP. It may also be capable of catalyzing the synthesis of ppGpp (By similarity).
